mestanolone
Homo sapiens, Comparative Toxicogenomics Database, MeSH C008376

Interactions in context:
- mestanolone inhibits the reaction [SLC22A2 protein results in increased uptake of 4-(4-dimethylaminostyryl)-1-methylpyridinium] (PMID 21599003)
